SynGO synapse annotation of Cadm1
GO-CAM causal activity model. Organism: Mus musculus.
Rationale: SynCAM 1 marks the edge of the synaptic cleft and approximately 70% of the SynCAM 1 protein that is in synaptic membranes is present in the postsynaptic membrane. A smaller fraction of the protein is presynaptically localized. 6/3/2017 Pim - localization of SynCAM1 in the postsynaptic membrane can be inferred from its TM domain.. Experimental description: This study used tissue sections from mouse hippocampus and neurons cultured from rat hippocampus 6/3/2017 Pim: Fig.2A/B/D --> mouse Fig.2E-H/Fig.3 --> rat Since the data in Fig.2A-D is sufficient to claim that SynCAM1 is localized to the postsynaptic membrane (see Fig.2B) I we can use **mouse** as the species.

Annotated activities:
1. activity of Cadm1 [cell-based assay, electron microscopy, immunodetection assay, super-resolution microscopy: PMID 26687224]
   occurs in: postsynaptic membrane (part of hippocampal formation) [PMID 26687224]
2. activity of Cadm1 [cell-based assay, electron microscopy, immunodetection assay, super-resolution microscopy: PMID 26687224]
   occurs in: postsynaptic membrane (part of Schaffer collateral - CA1 synapse) [PMID 26687224]

Gene products: Cadm1